Drug: Centhaquine (USAN)
KEGG drug D11974

## Properties
- Formula: C22H25N3
- Exact mass: 331.2048
- Mol weight: 331.45

## Efficacy
- Resuscitative agent

## Targets
- EDNR

## Pathways of the targets
- cGMP-PKG signaling pathway (hsa04022)
- Neuroactive ligand-receptor interaction (hsa04080)
- Vascular smooth muscle contraction (hsa04270)

## Classification
- Anatomical Therapeutic Chemical (ATC) classification > C CARDIOVASCULAR SYSTEM > C01 CARDIAC THERAPY > C01C CARDIAC STIMULANTS EXCL. CARDIAC GLYCOSIDES > C01CA Adrenergic and dopaminergic agents > C01CA28 Centhaquine
- Target-based classification of drugs > G Protein-coupled receptors > Rhodopsin family > Endothelin > EDNR

## Comment
- Treatment for patients with hypovolemic shock
- ATC code: C01CA28
- Chemical structure group: DG03144

## Cross-references
- CAS: 57961-90-7
- PubChem: 497620387
